MNXR111098: reaction in the MetaNetX namespace

Reaction: Reduced acceptor (MNXM1102419) + Campestanol (MNXM1371754) + O2 (MNXM735438) = 6alpha-Hydroxycampestanol (MNXM735261) + Acceptor (MNXM8975) + H2O (WATER)
Not balanced or not checked.

The same reaction in each source database:
- KEGG R07467: Campestanol + Oxygen + Reduced acceptor <=> 6alpha-Hydroxycampestanol + H2O + Acceptor
